Reaction: D-arabinitol [side 1] = D-arabinitol [side 2]
Mass and charge balanced. Transport between compartments.

The same reaction in each source database:
- BiGG: D-Arabitol [cytosol] = D-Arabitol [extracellular]
- BiGG: D-Arabitol [model boundary] = D-Arabitol [extracellular]
- ModelSEED: D-Lyxitol [outside] = D-Lyxitol [inside]
- VMH: D-Arabitol [extracellular] => D-Arabitol [cytosol]

Names: D-Arabitol Transport via Diffusion; D-Arabitol exchange; TRANS-RXNAVI-26433.ce.brachyexp.CPD-355_CPD-355

Source identifiers: BiGG ABT_Dt, BiGG EX_abt__D_e, ModelSEED rxn29406, VMH ABT_Dt
MetaNetX MNXR142913
